EPHB4 (EPH receptor B4)
Signalling relations curated in SPIKE. Organism: Homo sapiens.

- Member of: RTKs (family)
- Interacts with: EGFR (Y2H) [PMID 17145710]